Coenzyme A biosynthesis in Cereibacter sphaeroides (strain ATCC 17025 / ATH 2.4.3) (Rhodobacter sphaeroides)

Class: Cofactor biosynthesis

Sub-pathway: CoA from (R)-pantothenate
Step 1 of 5: Type III pantothenate kinase, gene coaX (Rsph17025_1989), UniProt A4WU16, EC 2.7.1.33
  (R)-pantothenate + ATP = (R)-4'-phosphopantothenate + ADP + H(+) [RHEA:16373]
  Cofactors: NH4(+), K(+)
  Location: Cytoplasm
  Evidence for the pathway: by sequence model
Step 4 of 5: Phosphopantetheine adenylyltransferase, gene coaD (Rsph17025_1392), UniProt A4WSC5, EC 2.7.7.3
  (R)-4'-phosphopantetheine + ATP + H(+) = 3'-dephospho-CoA + diphosphate [RHEA:19801]
  Cofactors: Mg(2+)
  Location: Cytoplasm
  Function: Reversibly transfers an adenylyl group from ATP to 4'-phosphopantetheine, yielding dephospho-CoA (dPCoA) and pyrophosphate.
  Evidence for the pathway: by sequence model
